Estradiol (part 29 of 36)
Homo sapiens, Comparative Toxicogenomics Database, MeSH D004958

- N-(2(R)-2-(hydroxamidocarbonylmethyl)-4-methylpentanoyl)-L-tryptophan methylamide inhibits the reaction [[Estradiol co-treated with Progesterone] results in decreased expression of STC2 mRNA] (PMID 20660070)
- U 0126 inhibits the reaction [[Estradiol co-treated with Progesterone] results in decreased expression of STC2 mRNA] (PMID 20660070)
- [Estradiol co-treated with TGFB1 protein] results in increased expression of STEAP1 mRNA (PMID 30165855)
- [Estradiol co-treated with Progesterone] results in increased expression of STEAP4 mRNA (PMID 20660070)
- [Estradiol co-treated with TGFB1 protein] results in decreased expression of STEAP4 mRNA (PMID 30165855)
- [Progesterone co-treated with Estradiol] results in increased expression of STEAP4 mRNA (PMID 17404688)
- [Estradiol co-treated with TGFB1 protein] results in increased expression of STK10 mRNA (PMID 30165855)
- [Estradiol co-treated with Bucladesine co-treated with Medroxyprogesterone Acetate] results in decreased expression of STK38 mRNA (PMID 20823114)
- [Estradiol co-treated with TGFB1 protein] results in increased expression of STK38L mRNA (PMID 30165855)
- 2-(2-amino-3-methoxyphenyl)-4H-1-benzopyran-4-one inhibits the reaction [Estradiol results in increased expression of STK39 mRNA] (PMID 17131305)
- Fulvestrant inhibits the reaction [Estradiol results in increased expression of STK39 mRNA] (PMID 17131305)
- Resveratrol inhibits the reaction [Estradiol results in increased expression of STK39 mRNA] (PMID 18586690)
- [Progesterone co-treated with Estradiol] results in decreased expression of STMN2 mRNA (PMID 17404688)
- [Estradiol co-treated with TGFB1 protein] results in decreased expression of STMN3 mRNA (PMID 30165855)
- [Estradiol co-treated with TGFB1 protein] results in decreased expression of STOM mRNA (PMID 30165855)
- [Estradiol co-treated with TGFB1 protein] results in increased expression of STON2 mRNA (PMID 30165855)
- [Estradiol co-treated with TGFB1 protein] results in decreased expression of STOX1 mRNA (PMID 30165855)
- [Estradiol co-treated with Progesterone] results in increased expression of STRBP mRNA (PMID 20660070)
- STS protein affects the reaction [Tetradecanoylphorbol Acetate results in increased secretion of Estradiol] (PMID 26220752)
- [Estradiol co-treated with Tetrachlorodibenzodioxin] results in decreased expression of STUM mRNA (PMID 19619570)
- [Estradiol co-treated with TGFB1 protein] results in increased expression of STX2 mRNA (PMID 30165855)
- [Estradiol co-treated with Norethindrone Acetate] results in increased expression of STXBP5 mRNA (PMID 22217510)
- [Estradiol co-treated with Progesterone] results in increased expression of STXBP6 mRNA (PMID 20660070)
- [Estradiol co-treated with Bucladesine co-treated with Medroxyprogesterone Acetate] results in decreased expression of SULF1 mRNA (PMID 20823114)
- [Estradiol co-treated with Tetrachlorodibenzodioxin] results in decreased expression of SULF1 mRNA (PMID 19619570)
- [Estradiol co-treated with TGFB1 protein] results in increased expression of SULF2 mRNA (PMID 30165855)
- 2,2',3,4,4',5',6-heptabromodiphenyl ether inhibits the reaction [[Estradiol co-treated with Phosphoadenosine Phosphosulfate] results in increased activity of SULT1A1 protein] (PMID 16601080)
- 2,2',4,4'-tetrabromodiphenyl ether inhibits the reaction [[Estradiol co-treated with Phosphoadenosine Phosphosulfate] results in increased activity of SULT1A1 protein] (PMID 16601080)
- 2-amino-1-methyl-6-phenylimidazo(4,5-b)pyridine inhibits the reaction [SULT1A1 protein results in increased sulfation of Estradiol] (PMID 17433394)
- 4-biphenylamine inhibits the reaction [SULT1A1 protein results in increased sulfation of Estradiol] (PMID 17433394)
- [Estradiol co-treated with TGFB1 protein] results in decreased expression of SULT1A1 mRNA (PMID 30165855)
- Halogenated Diphenyl Ethers analog inhibits the reaction [[Estradiol co-treated with Phosphoadenosine Phosphosulfate] results in increased activity of SULT1A1 protein] (PMID 16601080)
- N-hydroxy-4-aminobiphenyl inhibits the reaction [SULT1A1 protein results in increased sulfation of Estradiol] (PMID 17433394)
- pentabrominated diphenyl ether 100 inhibits the reaction [[Estradiol co-treated with Phosphoadenosine Phosphosulfate] results in increased activity of SULT1A1 protein] (PMID 16601080)
- Pentachlorophenol inhibits the reaction [[Estradiol co-treated with Phosphoadenosine Phosphosulfate] results in increased activity of SULT1A1 protein] (PMID 16601080)
- SULT1A1 gene polymorphism affects the sulfation of Estradiol (PMID 16517757)
- SULT1A1 protein results in increased sulfation of Estradiol (PMID 11181495, 16517757, 17433394)
- tetrabromobisphenol A inhibits the reaction [[Estradiol co-treated with Phosphoadenosine Phosphosulfate] results in increased activity of SULT1A1 protein] (PMID 16601080)
- tribromodiphenyl ether 28 inhibits the reaction [[Estradiol co-treated with Phosphoadenosine Phosphosulfate] results in increased activity of SULT1A1 protein] (PMID 16601080)
- [Estradiol co-treated with TGFB1 protein] results in decreased expression of SULT1A2 mRNA (PMID 30165855)
- SULT1A3 protein results in increased sulfation of Estradiol (PMID 11181495)
- [Estradiol co-treated with TGFB1 protein] results in decreased expression of SULT1A4 mRNA (PMID 30165855)
- 2,2',4,4'-tetrabromodiphenyl ether inhibits the reaction [SULT1E1 protein results in increased metabolism of Estradiol] (PMID 18161906)
- [3,3',4,5'-tetrahydroxystilbene results in decreased activity of SULT1E1 protein] which results in increased abundance of Estradiol (PMID 24610083)
- [Estradiol co-treated with adenosine 3'-phosphate-5'-phosphate] binds to SULT1E1 protein (PMID 23959441)
- [Estradiol co-treated with TGFB1 protein] results in decreased expression of SULT1E1 mRNA (PMID 30165855)
- Estradiol inhibits the reaction [[tetrabromobisphenol A co-treated with adenosine 3'-phosphate-5'-phosphate] binds to SULT1E1 protein] (PMID 23959441)
- Flame Retardants inhibits the reaction [SULT1E1 protein results in increased metabolism of Estradiol] (PMID 18161906)
- [Resveratrol analog results in decreased activity of SULT1E1 protein] which results in increased abundance of Estradiol (PMID 24610083)
- [Resveratrol results in decreased activity of SULT1E1 protein] which results in increased abundance of Estradiol (PMID 24610083)
- SULT1E1 protein affects the susceptibility to Estradiol (PMID 16914110)
- SULT1E1 protein results in increased metabolism of Estradiol (PMID 18161906)
- SULT1E1 protein results in increased sulfation of Estradiol (PMID 19646966, 23959441)
- tetrabromobisphenol A inhibits the reaction [[Estradiol co-treated with adenosine 3'-phosphate-5'-phosphate] binds to SULT1E1 protein] (PMID 23959441)
- [Estradiol co-treated with TGFB1 protein] results in decreased expression of SULT2B1 mRNA (PMID 30165855)
- [Estradiol co-treated with TGFB1 protein] results in decreased expression of SUSD2 mRNA (PMID 30165855)
- [Estradiol co-treated with Tetrachlorodibenzodioxin] results in decreased expression of SUSD4 mRNA (PMID 19619570)
- [Estradiol co-treated with TGFB1 protein] results in increased expression of SUSD5 mRNA (PMID 30165855)
- [Estradiol co-treated with TGFB1 protein] results in decreased expression of SVEP1 mRNA (PMID 30165855)
- [Estradiol co-treated with Progesterone] results in decreased expression of SVIL mRNA (PMID 20660070)
- [Estradiol co-treated with TGFB1 protein] results in decreased expression of SVIP mRNA (PMID 30165855)
- [Estradiol co-treated with Progesterone] results in increased expression of SYBU mRNA (PMID 20660070)
- [Estradiol co-treated with Tetrachlorodibenzodioxin] results in decreased expression of SYBU mRNA (PMID 19619570)
- [Estradiol co-treated with TGFB1 protein] results in decreased expression of SYBU mRNA (PMID 30165855)
- [Progesterone co-treated with Estradiol] results in increased expression of SYBU mRNA (PMID 17404688)
- [Estradiol co-treated with TGFB1 protein] results in increased expression of SYDE1 mRNA (PMID 30165855)
- [Estradiol co-treated with TGFB1 protein] results in decreased expression of SYK mRNA (PMID 30165855)
- [Estradiol co-treated with Progesterone] results in decreased expression of SYNE1 mRNA (PMID 20660070)
- [Estradiol co-treated with TGFB1 protein] results in decreased expression of SYNGR2 mRNA (PMID 30165855)
- [Progesterone co-treated with Estradiol] results in decreased expression of SYNJ2 mRNA (PMID 17404688)
- [Estradiol co-treated with TGFB1 protein] results in increased expression of SYNPO mRNA (PMID 30165855)
- [Estradiol co-treated with Progesterone] results in increased expression of SYNPO2 mRNA (PMID 20660070)
- [Estradiol co-treated with TGFB1 protein] results in increased expression of SYT1 mRNA (PMID 30165855)
- [Estradiol co-treated with TGFB1 protein] results in increased expression of SYT11 mRNA (PMID 30165855)
- [Estradiol co-treated with TGFB1 protein] results in decreased expression of SYT12 mRNA (PMID 30165855)
- [Estradiol co-treated with TGFB1 protein] results in increased expression of SYT14 mRNA (PMID 30165855)
- [Estradiol co-treated with TGFB1 protein] results in decreased expression of SYTL1 mRNA (PMID 30165855)
- [Estradiol co-treated with TGFB1 protein] results in decreased expression of SYTL2 mRNA (PMID 30165855)
- [Estradiol co-treated with Progesterone] results in decreased expression of SYTL5 mRNA (PMID 20660070)
- [Cycloheximide co-treated with Estradiol] results in decreased expression of TACC1 mRNA (PMID 15072547)
- [Estradiol co-treated with Tetrachlorodibenzodioxin] results in increased expression of TACC1 mRNA (PMID 19619570)
- [Estradiol co-treated with Norethindrone Acetate] results in increased expression of TACC3 mRNA (PMID 22217510)
- [Estradiol co-treated with Progesterone] results in decreased expression of TACSTD2 mRNA (PMID 20660070)
- [Estradiol co-treated with TGFB1 protein] results in decreased expression of TACSTD2 mRNA (PMID 30165855)
- [Estradiol co-treated with Bucladesine co-treated with Medroxyprogesterone Acetate] results in decreased expression of TAGLN mRNA (PMID 20823114)
- [Estradiol co-treated with TGFB1 protein] results in increased expression of TAGLN mRNA (PMID 30165855)
- [Estradiol co-treated with TGFB1 protein] results in increased expression of TAGLN2 mRNA (PMID 30165855)
- [Estradiol co-treated with Norethindrone Acetate] results in increased expression of TALDO1 mRNA (PMID 22217510)
- [Estradiol co-treated with TGFB1 protein] results in increased expression of TANC2 mRNA (PMID 30165855)
- [Estradiol co-treated with TGFB1 protein] results in decreased expression of TAP1 mRNA (PMID 30165855)
- [Estradiol co-treated with Progesterone] results in increased expression of TAP2 mRNA (PMID 20660070)
- [Estradiol co-treated with TGFB1 protein] results in decreased expression of TAPBPL mRNA (PMID 30165855)
- [Estradiol co-treated with TGFB1 protein] results in increased expression of TARS3 mRNA (PMID 30165855)
- [Estradiol co-treated with TGFB1 protein] results in increased expression of TAX1BP3 mRNA (PMID 30165855)
- [Estradiol co-treated with Tetrachlorodibenzodioxin] results in increased expression of TBC1D1 mRNA (PMID 19619570)
- [Estradiol co-treated with Norethindrone Acetate] results in increased expression of TBC1D14 mRNA (PMID 22217510)
- [Estradiol co-treated with TGFB1 protein] results in increased expression of TBC1D19 mRNA (PMID 30165855)
- [Progesterone co-treated with Estradiol] results in decreased expression of TBC1D19 mRNA (PMID 17404688)
- [Estradiol co-treated with TGFB1 protein] results in decreased expression of TBC1D30 mRNA (PMID 30165855)
- [Estradiol co-treated with TGFB1 protein] results in decreased expression of TBC1D3G mRNA (PMID 30165855)
- [Estradiol co-treated with TGFB1 protein] results in decreased expression of TBC1D8 mRNA (PMID 30165855)
- [Estradiol co-treated with Tetrachlorodibenzodioxin] results in increased expression of TBC1D9 mRNA (PMID 19619570)
- [Estradiol co-treated with TGFB1 protein] results in increased expression of TBX18 mRNA (PMID 30165855)
- TBX21 protein inhibits the reaction [Estradiol results in increased expression of XBP1 mRNA] (PMID 20068169)
- [Estradiol co-treated with TGFB1 protein] results in increased expression of TBX3 mRNA (PMID 30165855)
- [Estradiol co-treated with TGFB1 protein] results in increased expression of TBXA2R mRNA (PMID 30165855)
- [Estradiol co-treated with Norethindrone Acetate] results in increased expression of TBXAS1 mRNA (PMID 22217510)
- [Estradiol co-treated with Progesterone] results in decreased expression of TC2N mRNA (PMID 20660070)
- [Estradiol co-treated with Bucladesine co-treated with Medroxyprogesterone Acetate] results in decreased expression of TCEA1 mRNA (PMID 20823114)
- [Estradiol co-treated with Progesterone] results in increased expression of TCEA3 mRNA (PMID 20660070)
- [Estradiol co-treated with TGFB1 protein] results in decreased expression of TCEA3 mRNA (PMID 30165855)
- [Estradiol co-treated with TGFB1 protein] results in increased expression of TCF4 mRNA (PMID 30165855)
- [Progesterone co-treated with Estradiol] results in decreased expression of TCF4 mRNA (PMID 17404688)
- [Estradiol co-treated with TGFB1 protein] results in increased expression of TCF7 mRNA (PMID 30165855)
- [Estradiol co-treated with Tetrachlorodibenzodioxin] results in increased expression of TCIM mRNA (PMID 19619570)
- Fulvestrant inhibits the reaction [Estradiol results in decreased expression of TCIM mRNA] (PMID 31646340)
- [Estradiol co-treated with TGFB1 protein] results in decreased expression of TCN2 mRNA (PMID 30165855)
- [Estradiol co-treated with TGFB1 protein] results in increased expression of TEAD2 mRNA (PMID 30165855)
- [Estradiol co-treated with Norethindrone Acetate] results in increased expression of TECPR2 mRNA (PMID 22217510)
- [Estradiol co-treated with TGFB1 protein] results in decreased expression of TEF mRNA (PMID 30165855)
- [Estradiol co-treated with Progesterone] results in decreased expression of TEK mRNA (PMID 20660070)
- [Estradiol co-treated with TGFB1 protein] results in increased expression of TENM2 mRNA (PMID 30165855)
- [Estradiol co-treated with Tetrachlorodibenzodioxin] results in decreased expression of TENM3 mRNA (PMID 19619570)
- [Estradiol co-treated with Progesterone] results in increased expression of TENM4 mRNA (PMID 20660070)
- [Estradiol co-treated with Tetrachlorodibenzodioxin] results in increased expression of TENM4 mRNA (PMID 19619570)
- [Estradiol co-treated with TGFB1 protein] results in increased expression of TENM4 mRNA (PMID 30165855)
- [Estradiol co-treated with TGFB1 protein] results in decreased expression of TENT5B mRNA (PMID 30165855)
- [Estradiol co-treated with TGFB1 protein] results in decreased expression of TENT5C mRNA (PMID 30165855)
- 2-(4-morpholinyl)-8-phenyl-4H-1-benzopyran-4-one inhibits the reaction [Estradiol results in increased activity of TERT protein] (PMID 16798746)
- dibenzoylmethane inhibits the reaction [Estradiol results in increased expression of TERT mRNA] (PMID 16051634)
- Ellagic Acid inhibits the reaction [Estradiol results in increased expression of TERT mRNA alternative form] (PMID 19501078)
- [Estradiol co-treated with Bucladesine co-treated with Medroxyprogesterone Acetate] results in increased expression of TERT mRNA (PMID 20823114)
- Fulvestrant inhibits the reaction [Estradiol results in increased expression of TERT mRNA alternative form] (PMID 19501078)
- Metribolone inhibits the reaction [Estradiol results in increased activity of TERT protein] (PMID 19561322)
- Tamoxifen inhibits the reaction [Estradiol results in increased activity of TERT protein] (PMID 19561322)
- Tamoxifen inhibits the reaction [Estradiol results in increased expression of TERT mRNA] (PMID 16051634)
- Tamoxifen inhibits the reaction [Estradiol results in increased expression of TERT mRNA alternative form] (PMID 19501078)
- [Tetrachlorodibenzodioxin co-treated with Estradiol] results in increased activity of TERT protein (PMID 16327978)
- [Tetrachlorodibenzodioxin co-treated with Estradiol] results in increased expression of TERT mRNA (PMID 16327978)
- U 0126 inhibits the reaction [Estradiol results in increased expression of TERT mRNA] (PMID 23409030)
- [Estradiol co-treated with Tetrachlorodibenzodioxin] results in decreased expression of TES mRNA (PMID 19619570)
- [Estradiol co-treated with TGFB1 protein] results in increased expression of TES mRNA (PMID 30165855)
- Fulvestrant inhibits the reaction [Estradiol results in increased expression of TFAM mRNA] (PMID 22105178)
- [Estradiol co-treated with TGFB1 protein] results in decreased expression of TFAP2C mRNA (PMID 30165855)
- [Estradiol co-treated with Progesterone] results in increased expression of TFEB mRNA (PMID 20660070)
- 2-(2-amino-3-methoxyphenyl)-4H-1-benzopyran-4-one inhibits the reaction [Estradiol results in increased expression of TFF1 mRNA] (PMID 20206645)
- 2,4,6-tribromophenol promotes the reaction [Estradiol results in increased expression of TFF1 protein] (PMID 11879974)
- 4-fluorobenzoyl-TN-14003 inhibits the reaction [Estradiol results in increased expression of TFF1 mRNA] (PMID 19584281)
- afimoxifene inhibits the reaction [Estradiol results in increased expression of TFF1 mRNA] (PMID 19593637, 33769548)
- AG 1879 inhibits the reaction [Estradiol results in increased expression of TFF1 mRNA] (PMID 25616260)
- angelicae sinensis extract inhibits the reaction [Estradiol results in increased expression of TFF1 protein] (PMID 11580929)
- Arsenic promotes the reaction [Estradiol results in increased expression of TFF1 mRNA] (PMID 33047385)
- Arsenic Trioxide inhibits the reaction [Estradiol results in increased expression of TFF1] (PMID 12014631)
- [Cycloheximide co-treated with Estradiol] results in increased expression of TFF1 mRNA (PMID 15072547)
- deoxynivalenol promotes the reaction [Estradiol results in increased expression of TFF1 mRNA] (PMID 35588983)
- [Dichlorodiphenyl Dichloroethylene co-treated with Dihydrotestosterone co-treated with Estradiol] results in increased expression of TFF1 mRNA (PMID 18275596)
- [Estradiol co-treated with Progesterone] results in decreased expression of TFF1 mRNA (PMID 20660070)
- Estradiol inhibits the reaction [Fulvestrant results in increased expression of TFF1 mRNA] (PMID 31646340)
- Fulvestrant inhibits the reaction [Estradiol results in increased expression of TFF1 mRNA] (PMID 12473173, 16892383, 17453334)
- Fulvestrant inhibits the reaction [Estradiol results in increased expression of TFF1 protein] (PMID 20208560, 23056216, 27163517)
- Fulvestrant inhibits the reaction [Estradiol results in increased secretion of TFF1 protein] (PMID 9276643)
- ICI 164384 inhibits the reaction [Estradiol results in increased expression of TFF1 mRNA] (PMID 16242299, 8968093)
- (+)-JQ1 compound inhibits the reaction [Estradiol results in increased expression of TFF1 mRNA] (PMID 25721606)
- methylselenic acid inhibits the reaction [Estradiol results in increased expression of TFF1 mRNA] (PMID 16093440, 16155795)
- Ospemifene inhibits the reaction [Estradiol results in increased expression of TFF1 protein] (PMID 27163517)
- perfluorobutanesulfonic acid inhibits the reaction [Estradiol results in increased expression of TFF1 mRNA] (PMID 33111528)
- perfluorobutyric acid inhibits the reaction [Estradiol results in increased expression of TFF1 mRNA] (PMID 33111528)
- perfluorohexanesulfonic acid inhibits the reaction [Estradiol results in increased expression of TFF1 mRNA] (PMID 33111528)
- perfluorooctane sulfonic acid inhibits the reaction [Estradiol results in increased expression of TFF1 mRNA] (PMID 33111528)
- perfluorooctane sulfonic acid promotes the reaction [Estradiol results in increased expression of TFF1 mRNA] (PMID 26234195)
- perfluorooctanoic acid promotes the reaction [Estradiol results in increased expression of TFF1 mRNA] (PMID 26234195)
- perfluoropentanoic acid inhibits the reaction [Estradiol results in increased expression of TFF1 mRNA] (PMID 33111528)
- [Progesterone co-treated with Estradiol] affects the expression of TFF1 mRNA (PMID 17404688)
- [Raloxifene Hydrochloride co-treated with Estradiol] results in decreased expression of TFF1 mRNA (PMID 21185374)
- [Raloxifene Hydrochloride co-treated with Estradiol] results in increased expression of TFF1 mRNA (PMID 22476901)
- Raloxifene Hydrochloride inhibits the reaction [Estradiol results in increased expression of TFF1 protein] (PMID 27163517)
- Silver inhibits the reaction [Estradiol results in increased expression of TFF1 mRNA] (PMID 29074358)
- SU 6656 inhibits the reaction [Estradiol results in increased expression of TFF1 mRNA] (PMID 15528270)
- Tamoxifen inhibits the reaction [Estradiol results in increased expression of TFF1 mRNA] (PMID 18310281)
- Tamoxifen inhibits the reaction [Estradiol results in increased expression of TFF1 protein] (PMID 20208560, 27163517)
- Tetrachlorodibenzodioxin inhibits the reaction [Estradiol results in increased expression of TFF1 mRNA] (PMID 10620335, 12473173, 19416221)
- Tetrachlorodibenzodioxin inhibits the reaction [Estradiol results in increased secretion of TFF1 protein] (PMID 8168101)
- trichostatin A inhibits the reaction [[Raloxifene Hydrochloride co-treated with Estradiol] results in increased expression of TFF1 mRNA] (PMID 22476901)
- Valproic Acid promotes the reaction [Estradiol results in increased expression of TFF1 mRNA] (PMID 19772891)
- [Estradiol co-treated with Tetrachlorodibenzodioxin] results in increased expression of TFF3 mRNA (PMID 19619570)
- [Progesterone co-treated with Estradiol] results in increased expression of TFF3 mRNA (PMID 17404688)
- [Estradiol co-treated with Progesterone] results in decreased expression of TFPI mRNA (PMID 20660070)
- [Estradiol co-treated with Tetrachlorodibenzodioxin] results in increased expression of TFPI mRNA (PMID 19619570)
- Estradiol results in decreased expression of and results in decreased secretion of TFPI protein (PMID 17029634)
- [Estradiol co-treated with Progesterone] results in increased expression of TFPI2 mRNA (PMID 20660070)
- [Estradiol co-treated with Tetrachlorodibenzodioxin] results in decreased expression of TFPI2 mRNA (PMID 19619570)
- [Estradiol co-treated with Progesterone] results in decreased expression of TGDS mRNA (PMID 21453500)
- [Estradiol co-treated with Progesterone] results in decreased expression of TGFA mRNA (PMID 20660070)
- [Estradiol co-treated with Tetrachlorodibenzodioxin] results in increased expression of TGFA mRNA (PMID 19619570)
- Fulvestrant inhibits the reaction [Estradiol results in decreased expression of TGFA mRNA] (PMID 31646340)
- Fulvestrant inhibits the reaction [Estradiol results in increased expression of TGFA mRNA] (PMID 20540524)
- Tamoxifen inhibits the reaction [Estradiol results in increased expression of TGFA mRNA] (PMID 24758408)
- [Arsenic co-treated with Estradiol] results in increased expression of TGFB1 mRNA (PMID 33047385)
- [Estradiol co-treated with TGFB1 protein] results in decreased expression of TGFBR3 mRNA (PMID 30165855)
- [Estradiol co-treated with TGFB1 protein] results in decreased expression of TGM1 mRNA (PMID 30165855)
- [Estradiol co-treated with TGFB1 protein] results in decreased expression of THBD mRNA (PMID 30165855)
- [Estradiol co-treated with TGFB1 protein] results in decreased expression of THEM6 mRNA (PMID 30165855)
- [Estradiol co-treated with TGFB1 protein] results in decreased expression of THOC6 mRNA (PMID 30165855)
- [Estradiol co-treated with TGFB1 protein] results in decreased expression of THRB mRNA (PMID 30165855)
- [Estradiol co-treated with TGFB1 protein] results in decreased expression of TJP3 mRNA (PMID 30165855)
- [Estradiol co-treated with TGFB1 protein] results in decreased expression of TKFC mRNA (PMID 30165855)
- [Estradiol co-treated with TGFB1 protein] results in decreased expression of TKT mRNA (PMID 30165855)
- [Estradiol co-treated with TGFB1 protein] results in decreased expression of TLCD4 mRNA (PMID 30165855)
- [Estradiol co-treated with TGFB1 protein] results in decreased expression of TLR3 mRNA (PMID 30165855)
- [Estradiol co-treated with TGFB1 protein] results in decreased expression of TLR5 mRNA (PMID 30165855)
- [Estradiol co-treated with TGFB1 protein] results in decreased expression of TM4SF19 mRNA (PMID 30165855)
- [Estradiol co-treated with TGFB1 protein] results in decreased expression of TM4SF1 mRNA (PMID 30165855)
- [Estradiol co-treated with TGFB1 protein] results in decreased expression of TM7SF2 mRNA (PMID 30165855)
- [Estradiol co-treated with TGFB1 protein] results in decreased expression of TM7SF3 mRNA (PMID 30165855)
- [Estradiol co-treated with TGFB1 protein] results in decreased expression of TMC4 mRNA (PMID 30165855)
- [Estradiol co-treated with TGFB1 protein] results in decreased expression of TMC5 mRNA (PMID 30165855)
- [Estradiol co-treated with TGFB1 protein] results in decreased expression of TMCC3 mRNA (PMID 30165855)
- [Estradiol co-treated with TGFB1 protein] results in decreased expression of TMEM105 mRNA (PMID 30165855)
- [Estradiol co-treated with TGFB1 protein] results in decreased expression of TMEM125 mRNA (PMID 30165855)
- [Estradiol co-treated with TGFB1 protein] results in decreased expression of TMEM129 mRNA (PMID 30165855)
- [Estradiol co-treated with TGFB1 protein] results in decreased expression of TMEM130 mRNA (PMID 30165855)
- [Estradiol co-treated with TGFB1 protein] results in decreased expression of TMEM139 mRNA (PMID 30165855)
- [Estradiol co-treated with TGFB1 protein] results in decreased expression of TMEM170B mRNA (PMID 30165855)
- [Estradiol co-treated with TGFB1 protein] results in decreased expression of TMEM178B mRNA (PMID 30165855)
- [Estradiol co-treated with TGFB1 protein] results in decreased expression of TMEM184A mRNA (PMID 30165855)
- [Estradiol co-treated with TGFB1 protein] results in decreased expression of TMEM229B mRNA (PMID 30165855)
- [Estradiol co-treated with TGFB1 protein] results in decreased expression of TMEM238 mRNA (PMID 30165855)
- [Estradiol co-treated with TGFB1 protein] results in decreased expression of TMEM255A mRNA (PMID 30165855)
- [Estradiol co-treated with TGFB1 protein] results in decreased expression of TMEM38A mRNA (PMID 30165855)
- [Estradiol co-treated with TGFB1 protein] results in decreased expression of TMEM45B mRNA (PMID 30165855)
- [Estradiol co-treated with TGFB1 protein] results in decreased expression of TMEM52 mRNA (PMID 30165855)
- [Estradiol co-treated with TGFB1 protein] results in decreased expression of TMEM61 mRNA (PMID 30165855)
- [Estradiol co-treated with TGFB1 protein] results in decreased expression of TMEM79 mRNA (PMID 30165855)
- [Estradiol co-treated with TGFB1 protein] results in decreased expression of TMPRSS13 mRNA (PMID 30165855)
- [Estradiol co-treated with TGFB1 protein] results in decreased expression of TMPRSS2 mRNA (PMID 30165855)
- [Estradiol co-treated with TGFB1 protein] results in decreased expression of TMPRSS4 mRNA (PMID 30165855)
- [Estradiol co-treated with TGFB1 protein] results in decreased expression of TMT1A mRNA (PMID 30165855)
- [Estradiol co-treated with TGFB1 protein] results in decreased expression of TMT1B mRNA (PMID 30165855)
- [Estradiol co-treated with TGFB1 protein] results in decreased expression of TNFRSF10C mRNA (PMID 30165855)
- [Estradiol co-treated with TGFB1 protein] results in decreased expression of TNFSF14 mRNA (PMID 30165855)
- [Estradiol co-treated with TGFB1 protein] results in decreased expression of TNIK mRNA (PMID 30165855)
- [Estradiol co-treated with TGFB1 protein] results in decreased expression of TNNC1 mRNA (PMID 30165855)
- [Estradiol co-treated with TGFB1 protein] results in decreased expression of TNNT2 mRNA (PMID 30165855)
- [Estradiol co-treated with TGFB1 protein] results in decreased expression of TNNT3 mRNA (PMID 30165855)
- [Estradiol co-treated with TGFB1 protein] results in decreased expression of TNS3 mRNA (PMID 30165855)
- [Estradiol co-treated with TGFB1 protein] results in decreased expression of TP73 mRNA (PMID 30165855)
- [Estradiol co-treated with TGFB1 protein] results in decreased expression of TPRG1 mRNA (PMID 30165855)
- [Estradiol co-treated with TGFB1 protein] results in decreased expression of TPRN mRNA (PMID 30165855)
- [Estradiol co-treated with TGFB1 protein] results in decreased expression of TRABD2A mRNA (PMID 30165855)
- [Estradiol co-treated with TGFB1 protein] results in decreased expression of TRAF1 mRNA (PMID 30165855)
- [Estradiol co-treated with TGFB1 protein] results in decreased expression of TRANK1 mRNA (PMID 30165855)
- [Estradiol co-treated with TGFB1 protein] results in decreased expression of TRAP1 mRNA (PMID 30165855)
- [Estradiol co-treated with TGFB1 protein] results in decreased expression of TREM2 mRNA (PMID 30165855)
- [Estradiol co-treated with TGFB1 protein] results in decreased expression of TRIL mRNA (PMID 30165855)
- [Estradiol co-treated with TGFB1 protein] results in decreased expression of TRIM16L mRNA (PMID 30165855)
- [Estradiol co-treated with TGFB1 protein] results in decreased expression of TRIM16 mRNA (PMID 30165855)
- [Estradiol co-treated with TGFB1 protein] results in decreased expression of TRIM22 mRNA (PMID 30165855)
- [Estradiol co-treated with TGFB1 protein] results in decreased expression of TRIM29 mRNA (PMID 30165855)
- [Estradiol co-treated with TGFB1 protein] results in decreased expression of TRIM69 mRNA (PMID 30165855)
- [Estradiol co-treated with TGFB1 protein] results in decreased expression of TRNP1 mRNA (PMID 30165855)
